COMTD1 (Homo sapiens): relations recorded in Recon X
Pathway Commons derived these pairs by rule from the database's reactions. Any PMIDs belong to those reactions, and may not test the pair.

COMTD1 catalyses a step that follows the step catalysed by CYP27A1 [PMID 2403362, 7897657]; DBH; GAMT [PMID 2001229, 7897657]; MAT1A [PMID 7897657]; MAT2A [PMID 7897657]; MAT2B [PMID 7897657]; MOXD1; PNMT [PMID 7897657]; SLC22A2 [PMID 12883891]; SLC22A3 [PMID 12883891]; SLC6A2 [PMID 12719981]; SLC6A3 [PMID 12719981].
COMTD1 catalyses a step that precedes the step catalysed by AHCY [PMID 2596825, 7897657, 12590576]; AOC2 [PMID 8920635, 9653080, 15035803]; AOC3 [PMID 8920635, 9653080, 15035803]; CYP27A1 [PMID 2403362, 7897657]; GAMT [PMID 2001229, 7897657]; MAOA [PMID 8920635, 9653080, 15035803]; MAOB [PMID 8920635, 9653080, 15035803].
COMTD1 controls consumption of S-adenosyl-L-methionine [PMID 7897657]; adrenaline [PMID 7897657]; noradrenaline.
COMTD1 controls production of L-Normetanephrine; N(2)-[4-(indol-3-yl)butanoyl]-L-glutamine [PMID 7897657]; S-adenosyl-L-homocysteine [PMID 7897657].